Ortholog: solute carrier family 12 (sodium/potassium/chloride transporter), member 1
KEGG ortholog K14425
Symbol: SLC12A1, NKCC2

Diseases
  Bartter syndrome (H00239)

Functional classification
  KEGG Orthology (KO) > Brite Hierarchies > Protein families: signaling and cellular processes > Transporters
  KEGG Orthology (KO) > Brite Hierarchies > Protein families: signaling and cellular processes > Exosome
  Transporters > Solute carrier family (SLC) > SLC12: Electroneutral cation-coupled Cl cotransporter
  Exosome > Exosomal proteins > Exosomal proteins of other body fluids (saliva and urine)

Genes in model organisms
  Homo sapiens (human): SLC12A1
  Mus musculus (house mouse): Slc12a1
  Rattus norvegicus (rat): Slc12a1
  Danio rerio (zebrafish): slc12a1

Cross-references
  GO: 0008511
  TC: 2.A.30.1.1 2.A.30.1.2

References
  Hebert SC et al. Molecular physiology of cation-coupled Cl- cotransport: the SLC12 family. Pflugers Arch 447:580-93 (2004) doi:10.1007/s00424-003-1066-3
